Members of one enzyme class:

- aspartate--ammonia ligase. L-aspartate + NH4(+) + ATP = L-asparagine + AMP + diphosphate + H(+)
- glutamine synthetase. L-glutamate + NH4(+) + ATP = L-glutamine + ADP + phosphate + H(+)
- Transferred entry: 6.3.4.13 (phosphoribosylamine--glycine ligase)
- aspartate--ammonia ligase (ADP-forming). L-aspartate + NH4(+) + ATP = L-asparagine + ADP + phosphate + H(+)
- NAD(+) synthase. deamido-NAD(+) + NH4(+) + ATP = AMP + diphosphate + NAD(+) + H(+)
- glutamate--ethylamine ligase. ethylamine + L-glutamate + ATP = N(5)-ethyl-L-glutamine + ADP + phosphate + H(+)
- 4-methyleneglutamate--ammonia ligase. 4-methylene-L-glutamate + NH4(+) + ATP = 4-methylene-L-glutamine + AMP + diphosphate + H(+)
- glutathionylspermidine synthase. spermidine + glutathione + ATP = glutathionylspermidine + ADP + phosphate + H(+)
- trypanothione synthase. (1) spermidine + glutathione + ATP = glutathionylspermidine + ADP + phosphate + H(+). (2) glutathionylspermidine + glutathione + ATP = trypanothione + ADP + phosphate + H(+)
- adenosylcobinamide-phosphate synthase. (1) (R)-1-aminopropan-2-yl phosphate + adenosylcob(III)yrate + ATP = adenosylcob(III)inamide phosphate + ADP + phosphate + H(+). (2) (R)-1-aminopropan-2-ol + adenosylcob(III)yrate + ATP = adenosylcob(III)inamide + ADP + phosphate + H(+)
- glutamate--putrescine ligase. putrescine + L-glutamate + ATP = gamma-L-glutamylputrescine + ADP + phosphate + H(+)
- D-aspartate ligase. [beta-GlcNAc-(1->4)-Mur2Ac(oyl-L-Ala-gamma-D-Glu-L-Lys-D-Ala-D-Ala)](n) + n D-aspartate + n ATP = [beta-GlcNAc-(1->4)-Mur2Ac(oyl-L-Ala-gamma-D-Glu-6-N-(beta-D-Asp)-L-Lys-D-Ala-D-Ala)]n + n ADP + n phosphate + n H(+)
- L-cysteine:1D-myo-inositol 2-amino-2-deoxy-alpha-D-glucopyranoside ligase. 1D-myo-inositol 2-amino-2-deoxy-alpha-D-glucopyranoside + L-cysteine + ATP = 1D-myo-inositol 2-(L-cysteinylamino)-2-deoxy-alpha-D-glucopyranoside + AMP + diphosphate + H(+)
- diphthine--ammonia ligase. diphthine-[translation elongation factor 2] + NH4(+) + ATP = diphthamide-[translation elongation factor 2] + AMP + diphosphate + H(+)
- 8-demethylnovobiocic acid synthase. 3-amino-4,7-dihydroxycoumarin + 3-dimethylallyl-4-hydroxybenzoate + ATP = 8-desmethylnovobiocic acid + AMP + diphosphate
- Transferred entry: 6.3.3.6 (carbapenam-3-carboxylate synthase)
- beta-citrylglutamate synthase. citrate + L-glutamate + ATP = beta-citrylglutamate + ADP + phosphate + H(+)
- gamma-glutamylanilide synthase. aniline + L-glutamate + ATP = N(5)-phenyl-L-glutamine + ADP + phosphate
- prokaryotic ubiquitin-like protein ligase. ATP + [prokaryotic ubiquitin-like protein]-L-glutamate + [protein]-L-lysine = ADP + phosphate + N(6)-([prokaryotic ubiquitin-like protein]-gamma-L-glutamyl)-[protein]-L-lysine
- lipoate--protein ligase. L-lysyl-[lipoyl-carrier protein] + (R)-lipoate + ATP = N(6)-[(R)-lipoyl]-L-lysyl-[lipoyl-carrier protein] + AMP + diphosphate + H(+)
- phosphoribosylglycinamide formyltransferase 2. N(1)-(5-phospho-beta-D-ribosyl)glycinamide + formate + ATP = N(2)-formyl-N(1)-(5-phospho-beta-D-ribosyl)glycinamide + ADP + phosphate + H(+)
- tRNAmet cytidine acetate ligase. cytidine(34) in elongator tRNA(Met) + acetate + ATP = N(4)-acetylcytidine(34) in elongator tRNA(Met) + AMP + diphosphate

These make up enzyme class EC 6.3.1.-: Ligases > Forming carbon-nitrogen bonds > Acid--ammonia (or amine) ligases (amide synthases).
